# hsa-miR-648
Organism: Homo sapiens
Identifier: MIMAT0003318

Regulation collected from pathway and interaction resources:
1. PAX5 (Paired box protein Pax-5) induces transcription of hsa-miR-648 [TransmiR; PMID 25403488]